Reaction catalysed:
- (S)-malate + NAD(+) = oxaloacetate + NADH + H(+)
Rhea reactions: (S)-malate + NAD(+) = oxaloacetate + NADH + H(+) (RHEA:21432)
Pathways recorded on its proteins:
- Amino-acid biosynthesis; L-serine biosynthesis; L-serine from 3-phospho-D-glycerate (6)

- Klebsiella terrigena (Raoultella terrigena): mdh (P61895)
- Klebsiella variicola: mdh (P61896)
- Klebsiella variicola (strain 342) (Klebsiella pneumoniae): mdh (B5XSQ7)
- Kocuria rhizophila (strain ATCC 9341 / DSM 348 / NBRC 103217 / DC2201): mdh (B2GKC8)
- Laribacter hongkongensis (strain HLHK9): mdh (C1DB66)
- Legionella pneumophila (strain Corby): mdh (A5IEF4)
- Legionella pneumophila (strain Lens): mdh (Q5WU94)
- Legionella pneumophila (strain Paris): mdh (Q5X2T6)
- Legionella pneumophila subsp. pneumophila (strain Philadelphia 1 / ATCC 33152 / DSM 7513): mdh (Q5ZT13)
- Leptospira biflexa serovar Patoc (strain Patoc 1 / ATCC 23582 / Paris): mdh (B0SN74)
- Leptospira biflexa serovar Patoc (strain Patoc 1 / Ames): mdh (B0SF41)
- Leptospira borgpetersenii serovar Hardjo-bovis (strain JB197): mdh (Q04RS5)
- Leptospira borgpetersenii serovar Hardjo-bovis (strain L550): mdh (Q051U6)
- Leptospira interrogans serogroup Icterohaemorrhagiae serovar Lai (strain 56601): mdh (Q8F4A2)
- Leptospira interrogans serogroup Icterohaemorrhagiae serovar copenhageni (strain Fiocruz L1-130): mdh (P61975)
- Leptothrix cholodnii (strain ATCC 51168 / LMG 8142 / SP-6) (Leptothrix discophora (strain SP-6)): mdh (B1Y8A3)
- Macaca fascicularis (Crab-eating macaque) (Cynomolgus monkey): MDH2 (Q4R568), PHGDH (Q60HD7)
- Magnetococcus marinus (strain ATCC BAA-1437 / JCM 17883 / MC-1): mdh (A0L5T9)
- Mannheimia succiniciproducens (strain KCTC 0769BP / MBEL55E): mdh (Q65T37)
- Maricaulis maris (strain MCS10) (Caulobacter maris): mdh (Q0AKT3)
- Medicago sativa (Alfalfa): CMDH (O48905)
- Mesembryanthemum crystallinum (Common ice plant) (Cryophytum crystallinum): MDH (O24047)
- Mesorhizobium japonicum (strain LMG 29417 / CECT 9101 / MAFF 303099) (Mesorhizobium loti (strain MAFF 303099)): mdh (Q98EC4)
- Methanosarcina acetivorans (strain ATCC 35395 / DSM 2834 / JCM 12185 / C2A): mdh (Q8TSH7)
- Methanosarcina barkeri (strain Fusaro / DSM 804): mdh (Q46BQ2)
- Methanosarcina mazei (strain ATCC BAA-159 / DSM 3647 / Goe1 / Go1 / JCM 11833 / OCM 88) (Methanosarcina frisia): mdh (Q8PVJ7)
- Methylibium petroleiphilum (strain ATCC BAA-1232 / LMG 22953 / PM1): mdh (A2SHT9)
- Methylobacterium nodulans (strain LMG 21967 / CNCM I-2342 / ORS 2060): mdh (B8IJB4)
- Methylobacterium radiotolerans (strain ATCC 27329 / DSM 1819 / JCM 2831 / NBRC 15690 / NCIMB 10815 / 0-1): mdh (B1LZN1)
- Methylobacterium sp. (strain 4-46): mdh (B0UCF0)
- Methylocella silvestris (strain DSM 15510 / CIP 108128 / LMG 27833 / NCIMB 13906 / BL2): mdh (B8EM38)
- Methylococcus capsulatus (strain ATCC 33009 / NCIMB 11132 / Bath): mdh (Q60B71)
- Methylorubrum extorquens (strain ATCC 14718 / DSM 1338 / JCM 2805 / NCIMB 9133 / AM1) (Methylobacterium extorquens): mdh (Q84FY8)
- Methylorubrum extorquens (strain CM4 / NCIMB 13688) (Methylobacterium extorquens): mdh (B7KVX2)
- Methylorubrum extorquens (strain PA1) (Methylobacterium extorquens): mdh (A9W386)
- Methylorubrum populi (strain ATCC BAA-705 / NCIMB 13946 / BJ001) (Methylobacterium populi): mdh (B1ZG93)
- Microtetraspora glauca: mdh (P19979)
- Moritella japonica: mdh (Q6AW21)
- Moritella marina (Vibrio marinus): mdh (Q6AW23)
- Moritella sp. (strain 2D2): mdh (Q7X3X5)
- Moritella sp. (strain 5710): mdh (P48364)
- Mus musculus (Mouse): Mdh1 (P14152), Mdh2 (P08249)
- Mycobacterium avium (strain 104): mdh (A0QCI6)
- Mycobacterium bovis (strain ATCC BAA-935 / AF2122/97): mdh (P0A5J7)
- Mycobacterium bovis (strain BCG / Pasteur 1173P2): mdh (A1KI28)
- Mycobacterium bovis (strain BCG / Tokyo 172 / ATCC 35737 / TMC 1019): mdh (C1AMN4)
- Mycobacterium leprae (strain TN): mdh (P50917)
- Mycobacterium marinum (strain ATCC BAA-535 / M): mdh (B2HRH5)
- Mycobacterium tuberculosis (strain ATCC 25177 / H37Ra): mdh (A5U1T8)
- Mycobacterium tuberculosis (strain ATCC 25618 / H37Rv): mdh (P9WK13)
- Mycobacterium tuberculosis (strain CDC 1551 / Oshkosh): mdh (P9WK12)
- Mycobacterium ulcerans (strain Agy99): mdh (A0PVV1)
- Mycolicibacterium paratuberculosis (strain ATCC BAA-968 / K-10) (Mycobacterium paratuberculosis): mdh (P61976)
- Mycolicibacterium vanbaalenii (strain DSM 7251 / JCM 13017 / BCRC 16820 / KCTC 9966 / NRRL B-24157 / PYR-1) (Mycobacterium vanbaalenii): mdh (A1T9L9)
- Myxococcus xanthus: mdh (Q6ZZC6)
- Natronomonas pharaonis (strain ATCC 35678 / DSM 2160 / CIP 103997 / JCM 8858 / NBRC 14720 / NCIMB 2260 / Gabara) (Halobacterium pharaonis): mdh (Q3IU43)
- Nicotiana tabacum (Common tobacco): P82816, MD1 (Q9FSF0)
- Nitratiruptor sp. (strain SB155-2): mdh (A6Q388)
- Nitrobacter hamburgensis (strain DSM 10229 / NCIMB 13809 / X14): mdh (Q1QQR2)
- Nitrobacter winogradskyi (strain ATCC 25391 / DSM 10237 / CIP 104748 / NCIMB 11846 / Nb-255): mdh (Q3SVK5)
- Nitrosococcus oceani (strain ATCC 19707 / BCRC 17464 / JCM 30415 / NCIMB 11848 / C-107): mdh (Q3J7E7)
- Nitrosomonas europaea (strain ATCC 19718 / CIP 103999 / KCTC 2705 / NBRC 14298): mdh (Q82WB9)
- Nitrosomonas eutropha (strain DSM 101675 / C91 / Nm57): mdh (Q0AFK6)
- Nitrosopumilus maritimus (strain SCM1): mdh (A9A450)
- Nitrosospira multiformis (strain ATCC 25196 / NCIMB 11849 / C 71): mdh (Q2YAQ4)
- Nitzschia alba (Marine diatom): P10887
- Nocardia farcinica (strain IFM 10152): mdh (Q5YTI1)
- Nocardioides sp. (strain ATCC BAA-499 / JS614): mdh (A1SMP3)
- Nostoc punctiforme (strain ATCC 29133 / PCC 73102): mdh (B2J5F8)
- Nostoc sp. (strain PCC 7120 / SAG 25.82 / UTEX 2576): mdh (Q8YP78)
- Novosphingobium aromaticivorans (strain ATCC 700278 / DSM 12444 / CCUG 56034 / CIP 105152 / NBRC 16084 / F199): mdh (Q2G946)
- Oceanobacillus iheyensis (strain DSM 14371 / CIP 107618 / JCM 11309 / KCTC 3954 / HTE831): mdh (Q8EPE2)
- Oryza sativa subsp. japonica (Rice): Os10g0478200 (Q7XDC8), Os12g0632700 (Q42972)
- Paenarthrobacter aurescens (strain TC1): mdh (A1R2B5)
- Pan troglodytes (Chimpanzee): PHGDH (A5A6P1)
- Parabacteroides distasonis (strain ATCC 8503 / DSM 20701 / CIP 104284 / JCM 5825 / NCTC 11152): mdh (A6L903)
- Paraburkholderia phymatum (strain DSM 17167 / CIP 108236 / LMG 21445 / STM815) (Burkholderia phymatum): mdh (B2JQD2)
- Paraburkholderia phytofirmans (strain DSM 17436 / LMG 22146 / PsJN) (Burkholderia phytofirmans): mdh (B2T9P8)
- Paraburkholderia xenovorans (strain LB400): mdh (Q13S42)
- Paracidovorax citrulli (strain AAC00-1) (Acidovorax citrulli): mdh (A1TP96)
- Paramagnetospirillum magneticum (strain ATCC 700264 / AMB-1) (Magnetospirillum magneticum): mdh (Q2W064)
- Parvibaculum lavamentivorans (strain DS-1 / DSM 13023 / NCIMB 13966): mdh (A7HT37)
- Pasteurella multocida (strain Pm70): mdh (Q9CN86)
- Pectobacterium atrosepticum (strain SCRI 1043 / ATCC BAA-672) (Erwinia carotovora subsp. atroseptica): mdh (Q6D9D1)
- Pectobacterium carotovorum subsp. carotovorum (Erwinia carotovora subsp. carotovora): mdh (P61897)
- Pectobacterium carotovorum subsp. carotovorum (strain PC1): mdh (C6DKH1)
- Pelagibacter ubique (strain HTCC1062): mdh (Q4FP28)
- Pelodictyon phaeoclathratiforme (strain DSM 5477 / BU-1): mdh (B4SFQ8)
- Phenylobacterium immobile: mdh (P19980)
- Photobacterium profundum (strain SS9): mdh (P37226)
- Photorhabdus laumondii subsp. laumondii (strain DSM 15139 / CIP 105565 / TT01) (Photorhabdus luminescens subsp. laumondii): mdh (Q7MYW9)
- Picrophilus torridus (strain ATCC 700027 / DSM 9790 / JCM 10055 / NBRC 100828 / KAW 2/3): mdh (Q6L0C3)
- Polaromonas naphthalenivorans (strain CJ2): mdh (A1VRQ1)
- Polaromonas sp. (strain JS666 / ATCC BAA-500): mdh (Q126N9)
- Polynucleobacter asymbioticus (strain DSM 18221 / CIP 109841 / QLW-P1DMWA-1) (Polynucleobacter necessarius subsp. asymbioticus): mdh (A4SWW0)
- Polynucleobacter necessarius subsp. necessarius (strain STIR1): mdh (B1XV63)
- Pongo abelii (Sumatran orangutan) (Pongo pygmaeus abelii): MDH2 (Q5NVR2), PHGDH (Q5R7M2)
- Prosthecochloris aestuarii (strain DSM 271 / SK 413): mdh (B4S9F1)
- Prosthecochloris vibrioformis (Chlorobium vibrioforme): mdh (P0C890)
- Proteus mirabilis (strain HI4320): mdh (B4F2A1)
- Protochlamydia amoebophila (strain UWE25): mdh (Q6MAA3)
- Pseudoalteromonas atlantica (strain T6c / ATCC BAA-1087): mdh (Q15YH0)
- Pseudoalteromonas translucida (strain TAC 125): mdh (Q3IFH4)
- Pseudomonas putida (strain ATCC 47054 / DSM 6125 / CFBP 8728 / NCIMB 11950 / KT2440): mdh (Q88Q44)
- Pseudomonas putida (strain ATCC 700007 / DSM 6899 / JCM 31910 / BCRC 17059 / LMG 24140 / F1): mdh (A5VY92)
- Pseudomonas putida (strain GB-1): mdh (B0KMD1)
- Pseudotsuga menziesii (Douglas-fir) (Abies menziesii): P85920
- Psychrobacter arcticus (strain DSM 17307 / VKM B-2377 / 273-4): mdh (Q4FQU7)
- Psychrobacter cryohalolentis (strain ATCC BAA-1226 / DSM 17306 / VKM B-2378 / K5): mdh (Q1Q932)
- Psychrobacter sp. (strain PRwf-1): mdh (A5WGM2)
- Psychromonas ingrahamii (strain DSM 17664 / CCUG 51855 / 37): mdh (A1SRP8)
- Pyrobaculum aerophilum (strain ATCC 51768 / DSM 7523 / JCM 9630 / CIP 104966 / NBRC 100827 / IM2): mdh (Q8ZVB2)
- Pyrobaculum calidifontis (strain DSM 21063 / JCM 11548 / VA1): mdh (A3MWU9)
- Pyrobaculum islandicum (strain DSM 4184 / JCM 9189 / GEO3): mdh (A1RS58)
- Pyrococcus abyssi (strain GE5 / Orsay): mdh (Q9V0D5)
- Pyrococcus horikoshii (strain ATCC 700860 / DSM 12428 / JCM 9974 / NBRC 100139 / OT-3): mdh (O59028)
- Ralstonia nicotianae (strain ATCC BAA-1114 / GMI1000) (Ralstonia solanacearum): mdh (Q8XXW5)
- Ralstonia pickettii (strain 12J): mdh (B2U705)
- Rattus norvegicus (Rat): Mdh1 (O88989), Mdh2 (P04636)
- Rhizobium etli (strain ATCC 51251 / DSM 11541 / JCM 21823 / NBRC 15573 / CFN 42): mdh (Q2K3E9)
- Rhizobium etli (strain CIAT 652): mdh (B3PQ91)
- Rhizobium johnstonii (strain DSM 114642 / LMG 32736 / 3841) (Rhizobium leguminosarum bv. viciae): mdh (O33525)
- Rhizobium leguminosarum bv. trifolii (strain WSM2304): mdh (B5ZSS0)
- Rhizobium meliloti (strain 1021) (Ensifer meliloti) (Sinorhizobium meliloti): mdh (Q9EYJ6)
- Rhizobium rhizogenes (strain K84 / ATCC BAA-868) (Agrobacterium radiobacter): mdh (B9JCF5)
- Rhizorhabdus wittichii (strain DSM 6014 / CCUG 31198 / JCM 15750 / NBRC 105917 / EY 4224 / RW1) (Sphingomonas wittichii): mdh (A5V5U9)
- Rhodococcus jostii (strain RHA1): mdh (Q0S365)
- Rhodococcus opacus (strain B4): mdh (C1B155)
- Rhodopirellula baltica (strain DSM 10527 / NCIMB 13988 / SH1): mdh (Q7UNC6)
- Rhodopseudomonas palustris (strain ATCC BAA-98 / CGA009): mdh (P80458)
- Rhodopseudomonas palustris (strain BisA53): mdh (Q07UX5)
- Rhodopseudomonas palustris (strain BisB18): mdh1 (Q21CW7), mdh2 (Q20XN0)
- Rhodopseudomonas palustris (strain BisB5): mdh (Q13DR6)
- Rhodopseudomonas palustris (strain HaA2): mdh (Q2J3G8)
- Rhodopseudomonas palustris (strain TIE-1): mdh (B3Q761)
- Rhodospirillum centenum (strain ATCC 51521 / SW): mdh (B6IYP5)
- Rhodospirillum rubrum: mdh (P80459)
- Rhodospirillum rubrum (strain ATCC 11170 / ATH 1.1.1 / DSM 467 / LMG 4362 / NCIMB 8255 / S1): mdh (Q2RV34)
- Rickettsia africae (strain ESF-5): mdh (C3PN92)
- Rickettsia akari (strain Hartford): mdh (A8GN82)
- Rickettsia bellii (strain OSU 85-389): mdh (A8GWI0)
- Rickettsia bellii (strain RML369-C): mdh (Q1RIT9)
- Rickettsia canadensis (strain McKiel): mdh (A8EZ58)
- Rickettsia conorii (strain ATCC VR-613 / Malish 7): mdh (Q92IA0)
- Rickettsia felis (strain ATCC VR-1525 / URRWXCal2) (Rickettsia azadi): mdh (Q4ULY2)
- Rickettsia peacockii (strain Rustic): mdh (C4K2E2)
- Rickettsia prowazekii (strain Madrid E): mdh (Q9ZDF3)
- Rickettsia rickettsii (strain Iowa): mdh (B0BXA8)
- Rickettsia rickettsii (strain Sheila Smith): mdh (A8GRV2)
- Rickettsia typhi (strain ATCC VR-144 / Wilmington): mdh (Q68WZ8)
- Roseiflexus castenholzii (strain DSM 13941 / HLO8): mdh (A7NG29)
- Roseiflexus sp. (strain RS-1): mdh (A5UPY6)
- Roseobacter denitrificans (strain ATCC 33942 / OCh 114) (Erythrobacter sp. (strain OCh 114)) (Roseobacter denitrificans): mdh (Q169U9)
- Rubrobacter xylanophilus (strain DSM 9941 / JCM 11954 / NBRC 16129 / PRD-1): mdh (Q1AWH4)
- Ruegeria pomeroyi (strain ATCC 700808 / DSM 15171 / DSS-3) (Silicibacter pomeroyi): mdh (Q5LXE1)
- Saccharolobus solfataricus (strain ATCC 35092 / DSM 1617 / JCM 11322 / P2) (Sulfolobus solfataricus): mdh (Q97VN4)
- Saccharomyces cerevisiae (strain ATCC 204508 / S288c) (Baker's yeast): MDH2 (P22133), MDH1 (P17505), MDH3 (P32419)
- Saccharophagus degradans (strain 2-40 / ATCC 43961 / DSM 17024): mdh (Q21K60)
- Saccharopolyspora erythraea (strain ATCC 11635 / DSM 40517 / JCM 4748 / NBRC 13426 / NCIMB 8594 / NRRL 2338): mdh (A4FFX3)
- Salinibacter ruber (strain DSM 13855 / M31): mdh (Q2S289)
- Salmonella agona (strain SL483): mdh (B5F7L9)
- Salmonella arizonae (strain ATCC BAA-731 / CDC346-86 / RSK2980): mdh (A9MNX5)
- Salmonella choleraesuis (strain SC-B67): mdh (Q57JA9)
- Salmonella dublin (strain CT_02021853): mdh (B5FIT7)
- Salmonella enteritidis PT4 (strain P125109): mdh (B5R0N2)
- Salmonella gallinarum (strain 287/91 / NCTC 13346): mdh (B5REV7)
- Salmonella heidelberg (strain SL476): mdh (B4TJT3)
- Salmonella muenchen: mdh (Q59838)
- Salmonella newport (strain SL254): mdh (B4T769)
- Salmonella paratyphi A (strain AKU_12601): mdh (B5BGR3)
- Salmonella paratyphi A (strain ATCC 9150 / SARB42): mdh (Q7WS85)
- Salmonella paratyphi B (strain ATCC BAA-1250 / SPB7): mdh (A9N855)
- Salmonella paratyphi C (strain RKS4594): mdh (C0PZQ4)
- Salmonella schwarzengrund (strain CVM19633): mdh (B4TWK9)
- Salmonella typhi: mdh (Q8Z3E0)
- Salmonella typhimurium (strain LT2 / SGSC1412 / ATCC 700720): mdh (P25077)
- Schistosoma mansoni (Blood fluke): P37227
- Schizosaccharomyces pombe (strain 972 / ATCC 24843) (Fission yeast): MDH1 (Q9Y7R8)
- Serratia proteamaculans (strain 568): mdh (A8G8Y7)
- Shewanella amazonensis (strain ATCC BAA-1098 / SB2B): mdh (A1S3C4)
- Shewanella baltica (strain OS155 / ATCC BAA-1091): mdh (A3D075)
- Shewanella baltica (strain OS185): mdh (A6WSM1)
- Shewanella baltica (strain OS195): mdh (A9L340)
- Shewanella baltica (strain OS223): mdh (B8EB55)
- Shewanella denitrificans (strain OS217 / ATCC BAA-1090 / DSM 15013): mdh (Q12R11)
- Shewanella frigidimarina (strain NCIMB 400): mdh (Q07YA5)
- Shewanella halifaxensis (strain HAW-EB4): mdh (B0TUH8)
- Shewanella loihica (strain ATCC BAA-1088 / PV-4): mdh (A3QB91)
- Shewanella oneidensis (strain ATCC 700550 / JCM 31522 / CIP 106686 / LMG 19005 / NCIMB 14063 / MR-1): mdh (P82177)
- Shewanella pealeana (strain ATCC 700345 / ANG-SQ1): mdh (A8H0U0)
- Shewanella piezotolerans (strain WP3 / JCM 13877): mdh (B8CSY7)
- Shewanella putrefaciens (strain CN-32 / ATCC BAA-453): mdh (A4YAE8)
- Shewanella sediminis (strain HAW-EB3): mdh (A8FRU0)
- Shewanella sp. (strain ANA-3): mdh (A0L113)
- Shewanella sp. (strain MR-4): mdh (Q0HEW2)
- Shewanella sp. (strain MR-7): mdh (Q0HZ38)
- Shewanella sp. (strain W3-18-1): mdh (A1RFX8)
- Shewanella woodyi (strain ATCC 51908 / MS32): mdh (B1KGG7)
- Shigella boydii serotype 18 (strain CDC 3083-94 / BS512): mdh (B2U1U9)
- Shigella boydii serotype 4 (strain Sb227): mdh (Q31WA4)
- Shigella dysenteriae serotype 1 (strain Sd197): mdh (Q32BA3)
- Shigella flexneri: mdh (Q83Q04)
- Shigella flexneri serotype 5b (strain 8401): mdh (Q0T052)
- Shigella sonnei (strain Ss046): mdh (Q3YX11)
- Shouchella clausii (strain KSM-K16) (Alkalihalobacillus clausii): mdh (Q5WEG2)
- Sinorhizobium fredii (strain NBRC 101917 / NGR234): mdh (C3M9U0)
- Sinorhizobium medicae (strain WSM419) (Ensifer medicae): mdh (A6UDP3)
- Sorangium cellulosum (strain So ce56) (Polyangium cellulosum (strain So ce56)): mdh (A9EZV5)
- Sphingopyxis alaskensis (strain DSM 13593 / LMG 18877 / RB2256) (Sphingomonas alaskensis): mdh (Q1GQY3)
- Staphylococcus carnosus (strain TM300): mdh (B9DK67)
- Staphylococcus epidermidis (strain ATCC 12228 / FDA PCI 1200): mdh (Q8CQ25)
- Staphylococcus epidermidis (strain ATCC 35984 / DSM 28319 / BCRC 17069 / CCUG 31568 / BM 3577 / RP62A): mdh (Q5HR46)
- Staphylococcus saprophyticus subsp. saprophyticus (strain ATCC 15305 / DSM 20229 / NCIMB 8711 / NCTC 7292 / S-41): mdh (Q49VN8)
- Stenotrophomonas maltophilia (Pseudomonas maltophilia) (Xanthomonas maltophilia): mdh (P80541)
- Stenotrophomonas maltophilia (strain K279a): mdh (B2FQL8)
- Stenotrophomonas maltophilia (strain R551-3): mdh (B4SLI5)
- Streptomyces atratus: mdh (P19982)
- Streptomyces avermitilis (strain ATCC 31267 / DSM 46492 / JCM 5070 / NBRC 14893 / NCIMB 12804 / NRRL 8165 / MA-4680): mdh (Q82HS2)
- Streptomyces coelicolor (strain ATCC BAA-471 / A3(2) / M145): mdh (Q9K3J3)
- Streptomyces griseus subsp. griseus (strain JCM 4626 / CBS 651.72 / NBRC 13350 / KCC S-0626 / ISP 5235): mdh (B1W3N4)
- Streptosporangium roseum: mdh (P19983)
- Sulfolobus acidocaldarius (strain ATCC 33909 / DSM 639 / JCM 8929 / NBRC 15157 / NCIMB 11770): mdh (P11386)
- Sulfurimonas denitrificans (strain ATCC 33889 / DSM 1251) (Thiomicrospira denitrificans (strain ATCC 33889 / DSM 1251)): mdh (Q30RQ5)
- Sulfurisphaera tokodaii (strain DSM 16993 / JCM 10545 / NBRC 100140 / 7) (Sulfolobus tokodaii): mdh (P58407)
- Sus scrofa (Pig): MDH1 (P11708), MDH2 (P00346), PHGDH (A5GFY8)
- Symbiobacterium thermophilum (strain DSM 24528 / JCM 14929 / IAM 14863 / T): mdh (Q67LB8)
- Synechocystis sp. (strain ATCC 27184 / PCC 6803 / Kazusa): mdh (Q55383)
- Syntrophobacter fumaroxidans (strain DSM 10017 / MPOB): mdh (A0LFF8)
- Syntrophotalea carbinolica (strain DSM 2380 / NBRC 103641 / GraBd1) (Pelobacter carbinolicus): mdh (Q3A5S0)
- Taenia solium (Pork tapeworm): MDH (F1C7I4)
- Teredinibacter turnerae (strain ATCC 39867 / T7901): mdh (C5BU70)
- Thermobifida fusca (strain YX): mdh (Q47TT4)
- Thermoleophilum album: mdh (P33163)
- Thermomicrobium roseum (strain ATCC 27502 / DSM 5159 / P-2): mdh (B9KZS7)
- Thermoplasma acidophilum (strain ATCC 25905 / DSM 1728 / JCM 9062 / NBRC 15155 / AMRC-C165): mdh (Q9HJL5)
- Thermoplasma volcanium (strain ATCC 51530 / DSM 4299 / JCM 9571 / NBRC 15438 / GSS1): mdh (Q979N9)
- Thermoproteus tenax (strain ATCC 35583 / DSM 2078 / JCM 9277 / NBRC 100435 / Kra 1): mdh (Q704B2)
- Thermosulfidibacter takaii (strain DSM 17441 / JCM 13301 / NBRC 103674 / ABI70S6): mdh (A0A0S3QTC6)
- Thermus thermophilus: mdh (P10584)
- Thermus thermophilus (strain ATCC 27634 / DSM 579 / HB8): mdh (Q5SKV7)
- Thermus thermophilus (strain ATCC BAA-163 / DSM 7039 / HB27): mdh (P61977)
- Thiemannella venezuelensis (Planomonospora venezuelensis): mdh (P19981)
- Thioalkalivibrio sulfidiphilus (strain HL-EbGR7): mdh (B8GPC3)
- Trichlorobacter lovleyi (strain ATCC BAA-1151 / DSM 17278 / SZ) (Geobacter lovleyi): mdh (B3E9R5)
- Trichormus variabilis (strain ATCC 29413 / PCC 7937) (Anabaena variabilis): mdh (Q3MDN9)
- Variovorax paradoxus (strain S110): mdh (C5CSI5)
- Verminephrobacter eiseniae (strain EF01-2): mdh (A1WR02)
- Vibrio atlanticus (strain LGP32) (Vibrio splendidus (strain Mel32)): mdh (B7VID0)
- Vibrio campbellii (strain ATCC BAA-1116): mdh (A7MWD3)
- Vibrio cholerae serotype O1 (strain ATCC 39315 / El Tor Inaba N16961): mdh (Q9KUT3)
- Vibrio mimicus: mdh (Q9L8F6)
- Vibrio parahaemolyticus serotype O3:K6 (strain RIMD 2210633): mdh (Q87SU7)
- Vibrio vulnificus (strain CMCP6): mdh (Q8DEC2)
- Vibrio vulnificus (strain YJ016): mdh (Q7MP97)
- Vogesella indigofera (Pseudomonas indigofera): mdh (P80538)
- Wolbachia pipientis subsp. Culex pipiens (strain wPip): mdh (B3CM44)
- Wolbachia pipientis wMel: mdh (Q73G44)
- Wolbachia sp. subsp. Brugia malayi (strain TRS): mdh (Q5GT41)
- Wolbachia sp. subsp. Drosophila simulans (strain wRi): mdh (C0R4Y0)
- Wolinella succinogenes (strain ATCC 29543 / DSM 1740 / CCUG 13145 / JCM 31913 / LMG 7466 / NCTC 11488 / FDC 602W) (Vibrio succinogenes): mdh (Q7M9A7)
- Xanthobacter versatilis: mdh (A7IBL9)
- Xanthomonas campestris pv. campestris (strain 8004): mdh (Q4URH2)
- Xanthomonas campestris pv. campestris (strain ATCC 33913 / DSM 3586 / NCPPB 528 / LMG 568 / P 25): mdh (Q8PC25)
- Xanthomonas campestris pv. campestris (strain B100): mdh (B0RU49)
- Xanthomonas citri pv. citri (strain 306): mdh (Q8PNP8)
- Xanthomonas euvesicatoria pv. vesicatoria (strain 85-10) (Xanthomonas campestris pv. vesicatoria): mdh (Q3BWU8)
- Xanthomonas oryzae pv. oryzae (strain KACC10331 / KXO85): mdh (Q5H496)
- Xanthomonas oryzae pv. oryzae (strain MAFF 311018): mdh (Q2P736)
- Xanthomonas oryzae pv. oryzae (strain PXO99A): mdh (B2SMP6)
- Xenopus laevis (African clawed frog): mdh1 (Q6PAB3)
- Xenopus tropicalis (Western clawed frog) (Silurana tropicalis): mdh1 (Q6DIY9)
- Xylella fastidiosa (strain 9a5c): mdh (Q9PE17)
- Xylella fastidiosa (strain M12): mdh (B0U5Q1)
- Xylella fastidiosa (strain M23): mdh (B2I8M1)
- Xylella fastidiosa (strain Temecula1 / ATCC 700964): mdh (Q87E35)
- Yersinia enterocolitica serotype O:8 / biotype 1B (strain NCTC 13174 / 8081): mdh (A1JIV0)
- Yersinia pestis: mdh (P61892)
- Yersinia pestis (strain Pestoides F): mdh (A4TRK3)
- Yersinia pestis bv. Antiqua (strain Angola): mdh (A9R584)
- Yersinia pestis bv. Antiqua (strain Antiqua): mdh (Q1CBY7)
- Yersinia pestis bv. Antiqua (strain Nepal516): mdh (Q1CEJ3)
- Yersinia pseudotuberculosis serotype I (strain IP32953): mdh (P0C7R5)
- Yersinia pseudotuberculosis serotype IB (strain PB1/+): mdh (B2K2N5)
- Yersinia pseudotuberculosis serotype O:1b (strain IP 31758): mdh (A7FMU2)
- Yersinia pseudotuberculosis serotype O:3 (strain YPIII): mdh (B1JMK1)
- Zea mays (Maize): Q08062

This is EC 1.1.1.37, (S)-malate dehydrogenase (NAD(+), oxaloacetate-forming).
Other names: malate dehydrogenase; malic dehydrogenase
Class: Oxidoreductases (EC 1.-.-.-) > Acting on the CH-OH group of donors (EC 1.1.-.-) > With NAD(+) or NADP(+) as acceptor (EC 1.1.1.-)
Comments:
- There are several forms of malate dehydrogenases that differ in their use of substrates and cofactors.
- This NAD(+)-dependent enzyme forms oxaloacetate and unlike EC 1.1.1.38, is unable to convert it to pyruvate.
- Also oxidizes some other 2-hydroxydicarboxylic acids and aromatic alpha-keto acids.
- cf. EC 1.1.1.82, EC 1.1.1.299, and EC 1.1.5.4.
- Formerly EC 1.1.1.96. (part 2 of 2)
